Relations of Homo sapiens SLC17A1 in HumanCyc, through Pathway Commons
The pairs below are inferred automatically from reactions and complexes. Any citations are for those, not for the pair itself.

SLC17A1 catalyses a step that follows the step catalysed by ATP1A1 [PMID 2078500, 2430951, 2477373, 2559024, 2838329, 8288239 and 26 more]; ATP1A2 [PMID 2078500, 2430951, 2477373, 2559024, 2838329, 8288239 and 26 more]; ATP1A3 [PMID 2078500, 2430951, 2477373, 2559024, 2838329, 8288239 and 26 more]; ATP1A4 [PMID 2078500, 2430951, 2477373, 2559024, 2838329, 8288239 and 26 more]; ATP1B1 [PMID 2078500, 2430951, 2477373, 2559024, 2838329, 8288239 and 26 more]; ATP1B2 [PMID 2078500, 2430951, 2477373, 2559024, 2838329, 8288239 and 26 more]; ATP1B3 [PMID 2078500, 2430951, 2477373, 2559024, 2838329, 8288239 and 26 more]; FXYD2 [PMID 2078500, 2430951, 2477373, 2559024, 2838329, 8288239 and 19 more]; NKAIN1; NKAIN2; NKAIN3; NKAIN4; SLC24A2 [PMID 8815811, 9478004, 10484410, 10662833, 11294880, 12379639 and 4 more]; SLC24A3 [PMID 8815811, 9478004, 10484410, 10662833, 11294880, 12379639 and 4 more]; SLC24A4; SLC24A5; SLC8A1; SLC8A2 [PMID 2484986, 8815811, 12406570, 12750889, 12759754, 12811560].
SLC17A1 catalyses a step that precedes the step catalysed by ATP1A1 [PMID 2078500, 2430951, 2477373, 2559024, 2838329, 8288239 and 26 more]; ATP1A2 [PMID 2078500, 2430951, 2477373, 2559024, 2838329, 8288239 and 26 more]; ATP1A3 [PMID 2078500, 2430951, 2477373, 2559024, 2838329, 8288239 and 26 more]; ATP1A4 [PMID 2078500, 2430951, 2477373, 2559024, 2838329, 8288239 and 26 more]; ATP1B1 [PMID 2078500, 2430951, 2477373, 2559024, 2838329, 8288239 and 26 more]; ATP1B2 [PMID 2078500, 2430951, 2477373, 2559024, 2838329, 8288239 and 26 more]; ATP1B3 [PMID 2078500, 2430951, 2477373, 2559024, 2838329, 8288239 and 26 more]; FXYD2 [PMID 2078500, 2430951, 2477373, 2559024, 2838329, 8288239 and 19 more]; NKAIN1; NKAIN2; NKAIN3; NKAIN4; SLC24A2 [PMID 8815811, 9478004, 10484410, 10662833, 11294880, 12379639 and 4 more]; SLC24A3 [PMID 8815811, 9478004, 10484410, 10662833, 11294880, 12379639 and 4 more]; SLC24A4; SLC24A5 [PMID 2078500, 8288239, 8302848, 8327470, 10198426, 10329428 and 9 more]; SLC8A1; SLC8A2 [PMID 2484986, 8815811, 12406570, 12750889, 12759754, 12811560].
SLC17A1 controls transport of the chemical sodium(1+) [PMID 2078500, 8288239, 8302848, 8327470, 10198426, 10329428 and 6 more].